MIR520E (Homo sapiens): relations recorded in Comparative Toxicogenomics Database

MIR520E is affected by cyclosporin A [PMID 27989131].